Organism: Mus musculus
Source: CORUM 5.0

Subunits:
1. Hdac1
2. Mecp2
3. Rcor1
4. Sin3a

Complex: Hdac1-Mecp2-Rcor1-Sin3a complex